Ortholog: Dianthovirus RNA-directed RNA polymerase
KEGG ortholog K26525
Symbol: ORF1
EC: 2.7.7.48

Functional classification
* KEGG Orthology (KO) > Brite Hierarchies > Viral protein families > Viral proteins
* Enzymes > 2. Transferases > 2.7  Transferring phosphorus-containing groups > 2.7.7  Nucleotidyltransferases > 2.7.7.48  RNA-directed RNA polymerase
* Viral proteins > +ssRNA viruses > Dianthovirus

Cross-references
* GO: 0003968

References
* Xiong Z and Lommel SA. The complete nucleotide sequence and genome organization of red clover necrotic mosaic virus RNA-1. Virology 171:543-54 (1989) PMID:2763465
* Mine A et al. Identification and characterization of the 480-kilodalton template-specific RNA-dependent RNA polymerase complex of red clover necrotic mosaic virus. J Virol 84:6070-81 (2010) doi:10.1128/JVI.00054-10
